Organism: Desulfovibrio desulfuricans (strain ATCC 27774 / DSM 6949 / MB)

Sub-pathway: L-methionine from S-methyl-5-thio-alpha-D-ribose 1-phosphate
Step 1 of 6: Methylthioribose-1-phosphate isomerase, gene mtnA (Ddes_2312), UniProt B8J4S7, EC 5.3.1.23
  5-(methylsulfanyl)-alpha-D-ribose 1-phosphate = 5-(methylsulfanyl)-D-ribulose 1-phosphate [RHEA:19989]
  Evidence for the pathway: by sequence model

Pathway: L-methionine biosynthesis via salvage pathway (amino-acid biosynthesis) in Desulfovibrio desulfuricans (strain ATCC 27774 / DSM 6949 / MB).
